CD5 (Homo sapiens): relations recorded in Comparative Toxicogenomics Database

CD5 is affected by 17beta-estradiol [PMID 23373633, 31614463]; S-(1,2-dichlorovinyl)-L-cysteine [PMID 35811015]; benzene [PMID 19162166]; benzo[a]pyrene [PMID 27901495]; bortezomib [PMID 20977926]; cyclosporin A [PMID 27989131]; diazinon [PMID 22964155]; lipopolysaccharide [PMID 21540303, 35811015]; malathion [PMID 32069766]; nickel atom [PMID 25583101]; valproic acid [PMID 29154799].